# BirA regulon

Organism: Chlorobium limicola DSM 245
Source: RegPrecise 3
Regulator type: Transcription factor
Regulation mode: repressor
Size: 9 genes in 1 operons
Method: comparative genomics reconstruction; positions are relative to the first gene's start codon

Regulated operons:
- birA-bioB-bioF-bioG-bioC-bioD-bioA-lcfA-SSF53335. Site: TTGTCAAC-(16)-GTTGACAG at -66 (score 8.9). Genes: birA (Clim_2431): Biotin-protein ligase (EC 6.3.4.15) / Biotin operon repressor; bioB (Clim_2430): Biotin synthase (EC 2.8.1.6); bioF (Clim_2429): 8-amino-7-oxononanoate synthase (EC 2.3.1.47); bioG (Clim_2428): Biotin synthesis protein bioG; bioC (Clim_2427): Biotin synthesis protein bioC; bioD (Clim_2426): Dethiobiotin synthetase (EC 6.3.3.3); bioA (Clim_2425): Adenosylmethionine-8-amino-7-oxononanoate aminotransferase (EC 2.6.1.62); lcfA (Clim_2424): Long-chain-fatty-acid--CoA ligase (EC 6.2.1.3); SSF53335 (Clim_2423): hypothetical S-adenosyl-L-methionine-dependent methyltransferas.

Biological process: Biotin biosynthesis
Effector: Biotin
Regulator family: BirA
Regulator locus tag: Clim_2431
Regulog: BirA - Chlorobiales
